RHEA:39911: beta-methylphenylalanine transaminase

Enzyme classification: EC 2.6.1.107, beta-methylphenylalanine transaminase
Equation: (3S)-3-methyl-L-phenylalanine + 2-oxoglutarate = (3S)-2-oxo-3-phenylbutanoate + L-glutamate
Left side:
- (3S)-3-methyl-L-phenylalanine [(2S,3S)-β-methylphenylalanine zwitterion]: CHEBI:76864; formula C10H13NO2, charge 0; SMILES C[C@@H](c1ccccc1)[C@H]([NH3+])C(=O)[O-]
- 2-oxoglutarate [2-oxoglutarate(2−)]: CHEBI:16810; formula C5H4O5, charge -2; SMILES O=C([O-])CCC(=O)C(=O)[O-]
Right side:
- (3S)-2-oxo-3-phenylbutanoate [(3S)-3-methyl-2-oxo-3-phenylpropanoate]: CHEBI:74119; formula C10H9O3, charge -1; SMILES C[C@H](C(=O)C(=O)[O-])c1ccccc1
- L-glutamate [L-glutamate(1−)]: CHEBI:29985; formula C5H8NO4, charge -1; SMILES [NH3+][C@@H](CCC(=O)[O-])C(=O)[O-]
Reaction SMILES (left to right): C[C@@H](C1=CC=CC=C1)[C@H]([NH3+])C(=O)[O-].O=C([O-])CCC(=O)C(=O)[O-]>>C[C@H](C(=O)C(=O)[O-])C1=CC=CC=C1.[NH3+][C@@H](CCC(=O)[O-])C(=O)[O-]
Status: approved, chemically balanced.

Enzymes curated in Swiss-Prot (1 proteins, 1 organisms):
- Escherichia coli (strain K12): tyrB, Aromatic-amino-acid aminotransferase (P04693; experimental; PMID:19731276)

Literature: PMID:19731276
